Caption: Targeting signaling upstream/downstream of Ras/Raf/MEK/ERK pathway modulation in LID. In the experimental model of PD, L-DOPA administration causes abnormal activation of the RAS/RAF/ERK pathway and results in the emergence of dyskinetic behavior. Activation of D1R, Trk-B, or NMDA receptor causes activation of RAS-GDP molecular switch by Ras-guanyl nucleotide-releasing factor 1 (Ras-GRF1), which facilitates the conversion of RAS-GTP to Ras-GDP. Ras-GDP further causes the activation of Raf protein kinase, which in turn leads to the phosphorylation of mitogen-activated protein kinase/ERK kinase (MEK) and ERK. Activation of ERK enhances expression of the transcription factor ΔFosB- and ERK-dependent activation of mTORC1, which results in the inhibition of long-term depression in striatal neurons and development of the abnormal involuntary movement in PD patients. Attenuation of Ras-GRF1 in the knock-out mice model results in the attenuation of LID. A similar reduction in LID was resulted in the inhibition of Ras (by simvastatin) and MEK (by SL327) expression. On the other hand, the inhibition of ΔFosB by short hairpin RNA and blockade of mTORC1 by rapamycin has been shown to mitigate LID. Various NMDA receptor antagonists have also been reported to reduce the expression of the Ras/Raf pathway and support their efficacy in LID.
Paper: Molecular Mechanisms and Therapeutic Strategies for Levodopa-Induced Dyskinesia in Parkinson’s Disease: A Perspective Through Preclinical and Clinical Evidence. Ritam Bandopadhyay, et al. Front Pharmacol. 2022;13:805388. PMC9021725, F2
Pathway figure: Molecular Mechanisms and Therapeutic Strategies for Levodopa-Induced Dyskinesia in Parkinson’s Disease: A Perspective Through Preclinical and Clinical Evidence
